One subsystem of Gautam2020-Metabolic network of Thermotoga sp. Strain RQ7 (BioModels BIOMD0000001092), a genome-scale metabolic model of Thermotoga sp. RQ7: 3 reactions and 1 gene.
The model assigns no subsystems; reactions are grouped by the KEGG pathway of their KEGG reaction, so a group may be only a fragment of its pathway.

- Glyceraldehyde3_phosphate + H + Pyruvate → CO2 + 1-deoxy-D-xylulose 5-phosphate in the cytosol. 1-deoxy-D-xylulose 5-phosphate synthase (EC 2.2.1.7), encoded by TRQ7_RS06140. Rhea 12605, 12607; KEGG R05636; MetaNetX MNXR97831.
- 2-Methyl-4-amino-5-hydroxymethylpyrimidine diphosphate + 4-Methyl-5-(2-phosphoethyl)-thiazole + H → Diphosphate + Thiamin monophosphate in the cytosol. Thiamine-phosphate diphosphorylase (EC 2.5.1.3), no gene assigned. Rhea 22328, 22329; KEGG R03223; MetaNetX MNXR104908.
- ATP + Thiamin monophosphate ⇌ ADP + Thiamine diphosphate in the cytosol. Thiamine-phosphate kinase (EC 2.7.4.16), no gene assigned. Rhea 15913, 15916; KEGG R00617; MetaNetX MNXR104907.

Subsystem: Thiamine metabolism